Secondary metabolite biosynthesis in Coccidioides immitis (strain RS) (Valley fever fungus)

Class: Secondary metabolite biosynthesis

Member: Alanine racemase cocA, gene cocA, UniProt J3KAR5, EC 5.1.1.1
  L-alanine => D-alanine [RHEA:20249] PMID:40387549
  Cofactors: pyridoxal 5'-phosphate
  Evidence for the pathway: experimental (PMID:40387549)
Member: Non-reducing polyketide synthase cocB, gene cocB, UniProt A0A0E1RWJ5, EC 2.3.1.-
  D-alanyl-[D-alanyl-carrier protein] + 3 malonyl-CoA + 2 H(+) => (8R)-2,4-dihydroxy-8-methyl isoindolinone + holo-[D-alanyl-carrier protein] + 3 CO2 + 3 CoA + H2O [RHEA:85755] PMID:40387549
  Cofactors: pantetheine 4'-phosphate
  Evidence for the pathway: experimental (PMID:40387549)
Member: Flavin-dependent monooxygenase cocE, gene cocE, UniProt A0A0E1RXK8, EC 1.-.-.-
  L-tryptophan + FADH2 + O2 => L-oxindolylalanine + FAD + H2O + H(+) [RHEA:85799] PMID:40387549
  Function: Flavin-dependent monooxygenase; part of the coc gene cluster that mediates the biosynthesis of isoindolinone-containing peptide natural products (PubMed:40387549). Within the pathway, cocE catalyzes the formation of L-oxindolylalanine (L-Oid) from L-Trp (PubMed:40387549). The alanine racemase cocA first catalyzes the interconversion between L-alanine and D-alanine. D-alanine is then activated by the NRPS cocH that transfers it to the PKS cocB to produce R-dihydroxymethyl isoindolinone. CocG then catalyzes the gamma-replacement of acetate in O-acetyl-L-homoserine (OAH) with R-dihydroxymethyl isoindolinone to generate the amino acid L-O-isoindolinone-homoserine (L-Isd). Then, the ATP-grasp enzyme cocI acts as an amide-bond-forming enzyme that activates the carboxylate of L-Leu for condensation with the amino group in L-Isd to give the dipeptide L-Leu-L-Isd. CocJ then adds an L-oxindolylalanine (L-Oid) residue to L-Leu-L-Isd to produce L-Leu-L-Isd-L-oxindolylalanine. L-Oid is produced by cocE via oxindole formation on L-Trp. The final peptide natural product of the coc BGC remains undetermined and the functions of the cytochrome P450 monooxygenase cocC and the FMN oxidoreductase cocF still need to be determined (PubMed:40387549).
  Evidence for the pathway: experimental (PMID:40387549)
Member: Cystathionine gamma-synthase-like protein cocG, gene cocG, UniProt J3KAS1, EC 2.5.1.-
  (8R)-2,4-dihydroxy-8-methyl isoindolinone + O-acetyl-L-homoserine => O-isoindolinone-L-homoserine + acetate + H(+) [RHEA:85779] PMID:40387549
  Cofactors: pyridoxal 5'-phosphate
  Evidence for the pathway: experimental (PMID:40387549)
Member: Nonribosomal peptide synthetase cocH, gene cocH, UniProt J3KAS2, EC 6.2.1.54
  holo-[D-alanyl-carrier protein] + D-alanine + ATP => D-alanyl-[D-alanyl-carrier protein] + AMP + diphosphate [RHEA:55132] PMID:40387549
  Cofactors: pantetheine 4'-phosphate
  Function: Nonribosomal peptide synthetase; part of the coc gene cluster that mediates the biosynthesis of isoindolinone-containing peptide natural products (PubMed:40387549). Within the pathway, cocH is a monomodular NRPS with an inactive condensation domain which activates D-alanine and transfers it to the starter-unit:ACP transacylase (SAT) domain of PKSs cocB (PubMed:40387549). The alanine racemase cocA first catalyzes the interconversion between L-alanine and D-alanine. D-alanine is then activated by the NRPS cocH that transfers it to the PKS cocB to produce R-dihydroxymethyl isoindolinone. CocG then catalyzes the gamma-replacement of acetate in O-acetyl-L-homoserine (OAH) with R-dihydroxymethyl isoindolinone to generate the amino acid L-O-isoindolinone-homoserine (L-Isd). Then, the ATP-grasp enzyme cocI acts as an amide-bond-forming enzyme that activates the carboxylate of L-Leu for condensation with the amino group in L-Isd to give the dipeptide L-Leu-L-Isd. CocJ then adds an L-oxindolylalanine (L-Oid) residue to L-Leu-L-Isd to produce L-Leu-L-Isd-L-oxindolylalanine. L-Oid is produced by cocE via oxindole formation on L-Trp. The final peptide natural product of the coc BGC remains undetermined and the functions of the cytochrome P450 monooxygenase cocC and the FMN oxidoreductase cocF still need to be determined (PubMed:40387549).
  Evidence for the pathway: experimental (PMID:40387549)
Member: ATP-grasp enzyme cocI, gene cocI, UniProt J3KAS3, EC 6.3.2.-
  O-isoindolinone-L-homoserine + L-leucine + ATP => L-leucyl-(O-isoindolinone)-L-homoserine + ADP + phosphate + H(+) [RHEA:85783] PMID:40387549
  Cofactors: Mg(2+), Mn(2+)
  Function: ATP-grasp enzyme; part of the coc gene cluster that mediates the biosynthesis of isoindolinone-containing peptide natural products (PubMed:40387549). Within the pathway, cocI acts as an amide-bond-forming enzyme that activates the carboxylate of L-Leu for condensation with the amino group in L-O-isoindolinone-homoserine (L-Isd) to give the dipeptide L-Leu-L-Isd (PubMed:40387549). The alanine racemase cocA first catalyzes the interconversion between L-alanine and D-alanine. D-alanine is then activated by the NRPS cocH that transfers it to the PKS cocB to produce R-dihydroxymethyl isoindolinone. CocG then catalyzes the gamma-replacement of acetate in O-acetyl-L-homoserine (OAH) with R-dihydroxymethyl isoindolinone to generate the amino acid L-O-isoindolinone-homoserine (L-Isd). Then, the ATP-grasp enzyme cocI acts as an amide-bond-forming enzyme that activates the carboxylate of L-Leu for condensation with the amino group in L-Isd to give the dipeptide L-Leu-L-Isd. CocJ then adds an L-oxindolylalanine (L-Oid) residue to L-Leu-L-Isd to produce L-Leu-L-Isd-L-oxindolylalanine. L-Oid is produced by cocE via oxindole formation on L-Trp. The final peptide natural product of the coc BGC remains undetermined and the functions of the cytochrome P450 monooxygenase cocC and the FMN oxidoreductase cocF still need to be determined (PubMed:40387549).
  Evidence for the pathway: experimental (PMID:40387549)
Member: Amide-bond synthetase cocJ, gene cocJ, UniProt A0A0E1RWL5, EC 6.2.1.-
  L-oxindolylalanine + L-leucyl-(O-isoindolinone)-L-homoserine + ATP => L-Leu-L-Isd-L-Oid + AMP + diphosphate + H(+) [RHEA:85803] PMID:40387549
  Function: Amide-bond synthetase; part of the coc gene cluster that mediates the biosynthesis of isoindolinone-containing peptide natural products (PubMed:40387549). Within the pathway, cocJ combines an L-oxindolylalanine (L-Oid) residue to the dipeptide L-Leu-L-Isd to produce the tripeptide L-Leu-L-Isd-L-oxindolylalanine (PubMed:40387549). The alanine racemase cocA first catalyzes the interconversion between L-alanine and D-alanine. D-alanine is then activated by the NRPS cocH that transfers it to the PKS cocB to produce R-dihydroxymethyl isoindolinone. CocG then catalyzes the gamma-replacement of acetate in O-acetyl-L-homoserine (OAH) with R-dihydroxymethyl isoindolinone to generate the amino acid L-O-isoindolinone-homoserine (L-Isd). Then, the ATP-grasp enzyme cocI acts as an amide-bond-forming enzyme that activates the carboxylate of L-Leu for condensation with the amino group in L-Isd to give the dipeptide L-Leu-L-Isd. CocJ then adds an L-oxindolylalanine (L-Oid) residue to L-Leu-L-Isd to produce L-Leu-L-Isd-L-oxindolylalanine. L-Oid is produced by cocE via oxindole formation on L-Trp. The final peptide natural product of the coc BGC remains undetermined and the functions of the cytochrome P450 monooxygenase cocC and the FMN oxidoreductase cocF still need to be determined (PubMed:40387549).
  Evidence for the pathway: experimental (PMID:40387549)
